NLRP10: innate immunity interactions
Curated in InnateDB. Organism: Homo sapiens.

- NLRP10 physically interacts with ALOX5 (physical interaction; ALOX5 dna). electrophoretic mobility shift assay, epithelial cell, prostate cancer cell line, PMID 17018618
- NLRP10 physically interacts with CASP1 (physical interaction). anti tag coimmunoprecipitation, embryonic kidney cell line, PMID 15096476
- NLRP10 physically interacts with FAF1 (physical interaction). two hybrid, PMID 17046979
- NLRP10 physically interacts with IL1B (physical interaction). anti tag coimmunoprecipitation, embryonic kidney cell line, PMID 15096476
- NLRP10 physically interacts with NLRP10 (physical interaction). anti tag coimmunoprecipitation, embryonic kidney cell line, PMID 15096476
- PYCARD physically interacts with NLRP10 (physical interaction). anti tag coimmunoprecipitation, embryonic kidney cell line, PMID 15096476